Reaction: H(+) (MNXM1) + a quinone (MNXM2499) + NADPH (MNXM738702) = a quinol (MNXM4100) + NADP(+) (MNXM5)
Mass and charge balanced.
Compounds:
- H(+) (MNXM1; mnx:PROTON), H, charge 1, SMILES [H+]
- a quinone (MNXM2499; metacycM:Quinones), C6O2*4, charge 0, SMILES [*]C1=C([*])C(=O)C([*])=C([*])C1=O
- NADPH (MNXM738702; chebi:57783), C21H26N7O17P3, charge -4, SMILES NC(=O)C1=CN([C@@H]2O[C@H](COP(=O)([O-])OP(=O)([O-])OC[C@H]3O[C@@H](N4C=NC5=C4N=CN=C5N)[C@H](OP(=O)([O-])[O-])[C@@H]3O)[C@@H](O)[C@H]2O)C=CC1
- a quinol (MNXM4100; metacycM:Reduced-Quinones), C6H2O2*4, charge 0, SMILES [*]C1=C([*])C(O)=C([*])C([*])=C1O
- NADP(+) (MNXM5; chebi:58349), C21H25N7O17P3, charge -3, SMILES NC(=O)C1=CC=C[N+]([C@@H]2O[C@H](COP(=O)([O-])OP(=O)([O-])OC[C@H]3O[C@@H](N4C=NC5=C4N=CN=C5N)[C@H](OP(=O)([O-])[O-])[C@@H]3O)[C@@H](O)[C@H]2O)=C1

The same reaction in each source database:
- MetaCyc: a quinone + NADPH + H+ => a quinol + NADP+

Names: NADPH dehydrogenase (quinone)
EC numbers: 1.6.5.10 (NADPH dehydrogenase (quinone))
Source identifiers: MetaCyc RXN0-7385
MetaNetX MNXR193929
